NtrC regulon
Pseudomonas mendocina ymp, RegPrecise 3

Biological process: Nitrogen assimilation
Effector: Phosphorylated NtrB, signal histidine kinase
Regulator family: Fis
Regulator locus tag: Pmen_4144
Regulog: NtrC - Pseudomonadaceae
Regulator type: Transcription factor
Regulation mode: activator (repressor)
Size: 7 genes in 4 operons
Method: comparative genomics reconstruction; positions are relative to the first gene's start codon

Regulated operons:
- ntrB-ntrC. Site: CGCACCTTTATGGTGCA at -256 (score 5.6). Genes: ntrB (Pmen_4143): Nitrogen regulation protein NR(II) (EC 2.7.3.-); ntrC (Pmen_4144): Nitrogen regulation protein NR(I), Fis family.
- ybdK-PF04168-PF01841. Site: CGCACCGAGATGGTGCG at -120 (score 5.2). Genes: ybdK (Pmen_2597): Carboxylate-amine ligase; PF04168 (Pmen_2596): Conserved hypothetical protein; PF01841 (Pmen_2595): Transglutaminase-like protein.
- glnK. Sites: TGCACAATTTTTGAGCA at -341 (score 5); CGCACCAAATTTGTGCG at -308 (score 5.6). Genes: glnK (Pmen_0259): Nitrogen regulatory protein P-II.
- glnA. Sites: CGCACCAAAATAGGTCT at -233 (score 4.1); AGCCCTTAAATGGTGCA at -202 (score 4.4). Genes: glnA (Pmen_4140): Glutamine synthetase type I (EC 6.3.1.2).
